Dipyridamole
Columbidae, Comparative Toxicogenomics Database, MeSH D004176

Interactions in context:
- Dipyridamole inhibits the reaction [NT5C1A protein results in increased secretion of Adenosine] (PMID 12750059)
